Unraveling intestinal stem cell behavior with models of crypt dynamics
Unraveling intestinal stem cell behavior with models of crypt dynamics. Alexis J. Carulli, et al. Integr Biol (Camb). ;6(3):243-257. PMC4007491, F2

Activation of the Bone Morphogenetic Pathway (BMP) occurs at a gradient that is higher in the villi and lower in the crypts. Conversely, Wnt activity is highest in the crypts. The Wnt gradient is established by secretion of Wnt ligands both from the mesenchymal myofibroblasts (WNT2a) as well as from epithelial cells. WNT3, in particular, is expressed in Paneth cells. The Notch signaling pathway is also critical for niche specification. Notch ligand presentation must occur from adjacent cells, and there is evidence that Paneth cells present DLL4, and that a subset of secretory progenitors express DLL1. It is unclear if other TA cell populations can present Notch ligand to stem cells.

Automatic matches of the figure's words to Homo sapiens gene names (unchecked): BMP2, BMP1, WNT16, GDF6, BMP5, WNT4, BMP8A, WNT10B, WNT11, WNT1, BMP4, WNT5B, BMP3, BMP10, WNT8B, BMP15, WNT2B, WNT3A, WNT7A, WNT9A, GDF3, GDF2, WNT10A, GDF5, WNT2, WNT9B, GDF1, BMP6, WNT8A, BMP7, BMP8B, WNT6, WNT7B, WNT5A, GDF7, WNT3
